D-arginine degradation

Organisms with evidence: Pseudomonas aeruginosa
Source: MetaCyc

Steps:
1. D-arginine + an oxidized unknown electron carrier => iminoarginine + a reduced unknown electron carrier (RXN-15849)
   enzyme: D-arginine dehydrogenase [Pseudomonas aeruginosa], encoded by dauA (PA3863); cofactors: FAD
2. iminoarginine + H2O => 5-guanidino-2-oxopentanoate + ammonium (RXN-15850; spontaneous)
3. 5-guanidino-2-oxopentanoate + ammonium + NAD(P)H + H+ => L-arginine + NAD(P)+ + H2O (EC 1.4.1.25; RXN-11194)
   enzyme: L-arginine dehydrogenase [Pseudomonas aeruginosa], encoded by dauB (PA3862)

Genes (2): dauA, dauB

Identifier: PWY-6422
Synonyms: arginine dehydrogenase (ADH) pathway
Pathway class: D-Amino Acid Degradation
Expected taxonomic range: Bacteria
Key reactions: L-arginine dehydrogenase
